Ortholog: transcription elongation factor, mitochondrial
KEGG ortholog K17658
Symbol: TEFM

## Diseases
* Combined oxidative phosphorylation deficiency (H00891)

## Functional classification
* KEGG Orthology (KO) > Brite Hierarchies > Protein families: genetic information processing > Mitochondrial biogenesis
* Mitochondrial biogenesis > Mitochondrial DNA transcription, translation, and replication factors > Mitochondrial transcription and translation factors > Other mitochondrial DNA transcription and translation factors

## Genes in model organisms
* Homo sapiens (human): TEFM
* Mus musculus (house mouse): Tefm
* Rattus norvegicus (rat): Tefm
* Danio rerio (zebrafish): tefm

## Cross-references
* GO: 0030337

## References
* Minczuk M et al. TEFM (c17orf42) is necessary for transcription of human mtDNA. Nucleic Acids Res 39:4284-99 (2011) doi:10.1093/nar/gkq1224
